CTP biosynthesis via de novo pathway in Shewanella baltica (strain OS195)

Class: Pyrimidine metabolism

Sub-pathway: CTP from UDP
Step 2 of 2: CTP synthase, gene pyrG (Sbal195_3280), UniProt A9KYH1, EC 6.3.4.2
  UTP + L-glutamine + ATP + H2O = CTP + L-glutamate + ADP + phosphate + 2 H(+) [RHEA:26426]
  L-glutamine + H2O = L-glutamate + NH4(+) [RHEA:15889]
  UTP + NH4(+) + ATP = CTP + ADP + phosphate + 2 H(+) [RHEA:16597]
  Regulation: Allosterically activated by GTP, when glutamine is the substrate; GTP has no effect on the reaction when ammonia is the substrate. The allosteric effector GTP functions by stabilizing the protein conformation that binds the tetrahedral intermediate(s) formed during glutamine hydrolysis. Inhibited by the product CTP, via allosteric rather than competitive inhibition.
  Evidence for the pathway: by sequence model
